MNXR107946: R03097

Reaction: H(+) (MNXM1) + (indol-3-yl)acetate (MNXM383) + O2 (MNXM735438) = 2-Formaminobenzoylacetate (MNXM91889)
Mass and charge balanced.
Compounds:
- H(+) (MNXM1; mnx:PROTON), H, charge 1, SMILES [H+]
- (indol-3-yl)acetate (MNXM383; chebi:30854), C10H8NO2, charge -1, SMILES O=C([O-])CC1=CNC2=C1C=CC=C2
- O2 (MNXM735438; chebi:15379), O2, charge 0, SMILES O=O
- 2-Formaminobenzoylacetate (MNXM91889; chebi:1098), C10H9NO4, charge 0, SMILES O=CNC1=C(C(=O)CC(=O)O)C=CC=C1
EC numbers: 1.13.11.-

The same reaction in each source database:
- KEGG R03097: Indole-3-acetate + Oxygen <=> 2-Formaminobenzoylacetate
- ModelSEED rxn02223 (R03097): O2 + Indoleacetate = 2-Formaminobenzoylacetate
